An enzyme

Reaction:
L-glutamate + H2O + NAD+ = 2-oxoglutarate + NH3 + NADH + H+ (overall reaction)
(1a) L-glutamate + NAD+ = 2-iminoglutarate + NADH + H+
(1b) 2-iminoglutarate + H2O = 2-oxoglutarate + NH3

Reactions in KEGG:
alpha-Amino acid + H2O + NAD+ <=> 2-Oxo acid + Ammonia + NADH + H+ (R00145)
alpha-Amino acid + H2O + NADP+ <=> 2-Oxo acid + Ammonia + NADPH + H+ (R00146)
L-Glutamate + NAD+ + H2O <=> 2-Oxoglutarate + Ammonia + NADH + H+ (R00243)
L-Glutamate + NAD+ <=> 2-Iminoglutarate + NADH + H+ (R13714)

Substrates:
L-glutamate; H2O; NAD+; 2-iminoglutarate

Products:
2-oxoglutarate; NH3; NADH; H+; 2-iminoglutarate

Pathways:
Arginine biosynthesis (map00220)
Alanine, aspartate and glutamate metabolism (map00250)
Taurine and hypotaurine metabolism (map00430)
Nitrogen metabolism (map00910)
Metabolic pathways (map01100)
Microbial metabolism in diverse environments (map01120)

Name of this enzyme: glutamate dehydrogenase (NAD+)
EC 1.4.1.2
Class: Oxidoreductases > Acting on the CH-NH2 group of donors > With NAD+ or NADP+ as acceptor
Systematic name: L-glutamate:NAD+ oxidoreductase (deaminating)
Also called: glutamic dehydrogenase; glutamaglutamate oxidoreductase; glutamic acid dehydrogenase; L-glutamate dehydrogenase; NAD+-dependent glutamate dehydrogenase; NAD+-dependent glutamic dehydrogenase; NAD+-glutamate dehydrogenase; NAD+-linked glutamate dehydrogenase; NAD+-linked glutamic dehydrogenase; NAD+-specific glutamic dehydrogenase; NAD+-specific glutamate dehydrogenase; NAD+:glutamate oxidoreductase; NADH-linked glutamate dehydrogenase

Comment:
The enzyme is generally involved in the degradation of glutamate into 2-oxoglutarate and ammonia and plays an important role in the interconversion of nitrogen and carbon metabolism. The reaction starts by oxidation of glutamate to 2-iminoglutarate by NAD+, followed by hydrolysis of the latter to 2-oxoglutarate and ammonia. A related NADP-dependent enzyme (EC 1.4.1.4, glutamate dehydrogenase (NADP+)) catalyses the reaction in the opposite direction and plays a role in ammonia anabolism. Some enzymes show dual co-substrate specificity (EC 1.4.1.3, glutamate dehydrogenase [NAD(P)+]).

Orthologs:
glutamate dehydrogenase (GDH2, K15371): budding yeast GDH2
glutamate dehydrogenase (gudB, rocG, K00260)

History:
EC 1.4.1.2 created 1961

References:
NISMAN B. The Stickland reaction. Bacteriol Rev 18:16-42 (1954) PMID:13140081
Pahlich E and Joy KW. Glutamate dehydrogenase from pea roots: purification and properties of the enzyme. Can J Biochem 49:127-38 (1971) PMID:4324282
Hochreiter MC et al. Catalysis of -iminoglutarate formation from -ketoglutarate and ammonia by bovine glutamate dehydrogenase. J Biol Chem 247:6271-6 (1972) PMID:4346809
Smith EL et al. Glutamate dehydrogenases. In: Boyer PD (ed). The Enzymes. 3rd ed. Vol. 11. New York: Academic Press; 1975. p. 293-367.
Fisher HF and Viswanathan TS. Carbonyl oxygen exchange evidence of imine formation in the glutamate dehydrogenase reaction and identification of the "occult role" of NADPH. Proc Natl Acad Sci U S A 81:2747-51 (1984) PMID:6144102
Srinivasan R et al. Mechanism of formation of bound alpha-iminoglutarate from alpha-ketoglutarate in the glutamate dehydrogenase reaction. A chemical basis for ammonia recognition. J Biol Chem 263:2304-8 (1988) PMID:3339011
